L 657743
Rattus norvegicus, Comparative Toxicogenomics Database, MeSH C054290

Interactions in context:
- [L 657743 binds to and results in decreased activity of ADRA2C protein] which results in decreased susceptibility to Oxcarbazepine (PMID 17959985)
